MNXR201741: reaction in the MetaNetX namespace

Reaction: 2-oxoglutarate (MNXM1368744) [side 1] + prostaglandin E2 (MNXM661) [side 2] = 2-oxoglutarate (MNXM1368744) [side 2] + prostaglandin E2 (MNXM661) [side 1]
Mass and charge balanced. Transport between compartments.

The same reaction in each source database:
- Rhea 72499: prostaglandin E2(out) + 2-oxoglutarate(in) = prostaglandin E2(in) + 2-oxoglutarate(out)
